Pathway: ubiquinone biosynthesis
Organism: Acidiphilium cryptum (strain JF-5)

Class: Cofactor biosynthesis

Member: Ubiquinone/menaquinone biosynthesis C-methyltransferase UbiE, gene ubiE (Acry_1724), UniProt A5FZ96, EC 2.1.1.163, 2.1.1.201
  a 2-demethylmenaquinol + S-adenosyl-L-methionine = a menaquinol + S-adenosyl-L-homocysteine + H(+) [RHEA:42640]
  a 2-methoxy-6-(all-trans-polyprenyl)benzene-1,4-diol + S-adenosyl-L-methionine = a 5-methoxy-2-methyl-3-(all-trans-polyprenyl)benzene-1,4-diol + S-adenosyl-L-homocysteine + H(+) [RHEA:28286]
  Function: Methyltransferase required for the conversion of demethylmenaquinol (DMKH2) to menaquinol (MKH2) and the conversion of 2-polyprenyl-6-methoxy-1,4-benzoquinol (DDMQH2) to 2-polyprenyl-3-methyl-6-methoxy-1,4-benzoquinol (DMQH2).
  Evidence for the pathway: by sequence model
